Organism: Homo sapiens

Steps in order:

Step 1. ZC3H12A binds CDH19 gene promoter
Reaction: CDH19 gene + ZC3H12A -> ZC3H12A:CDH19 gene
Takes place in: nucleoplasm
ZC3H12A (also known as MCPIP, for MCP-1 induced protein) is an endoribonuclease that also functions as a transcription factor. ZC3H12A is induced in human monocytes in response to monocyte chemotactic protein (MCP-1, also known as CCL2 or C-C motif chemokine 2). ZC3H12A is required for MCP-1-induced angiogenesis. In human embryonic kidney cell line HEK293, exogenously expressed human ZC3H12A was shown by chromatin immunoprecipitation (ChIP) to bind to the promoters of CDH19 and CDH12 genes. Treatment of human umbilical vein endothelial cells (HUVECs) with MCP-1 or transfection of HUVECs with a ZC3H12A expression vector leads to upregulation of CDH19 and CDH12 (Niu et al. 2008).
Where:
  ZC3H12A:CDH19 gene = complex of CDH19 gene, ZC3H12A
References, PMID: 18364357
Leads to: step 2

Step 2. CDH19 gene expression is stimulated by ZC3H12A
Reaction: CDH19 gene [nucleoplasm] -> CDH19 [plasma membrane]
Activated by: ZC3H12A:CDH19 gene [nucleoplasm] (active unit: ZC3H12A)
Treatment of human umbilical vein endothelial cells (HUVECs) with MCP-1 (monocyte chemotactic protein 1, also known as CCL2 or C-C motif chemokine 2) or transfection of HUVECs with a ZC3H12A (also known as MCPIP, for MCP-1 induced protein) expression vector leads to upregulation of CDH19 and CDH12. In human embryonic kidney cell line HEK293, exogenously expressed human ZC3H12A was shown by chromatin immunoprecipitation (ChIP) to bind to the promoters of CDH19 and CDH12 genes, so ZC3H12A-mediated upregulation of CDH19 and CDH12 is thought to be direct (Niu et al. 2008). The upregulation of CDH19 and CDH12 in human bone marrow mononuclear cells (BMNCs) in response to MCP-1 was also shown to be dependent on ZC3H12A (Niu et al. 2013).
References, PMID: 18364357, 24008336
Leads to: step 5

Step 3. SOX10 binds CDH19 gene promoter
Reaction: SOX10 + CDH19 gene -> SOX10:CDH19 gene
Takes place in: nucleoplasm
Based on studies in mouse, the transcription factor SOX10, essential for migration of neural crest cells during formation of the enteric nervous system, binds CDH19 gene promoter and stimulates CDH19 transcription. Cdh19 knockdown results in retarded sacral migration of neural crest cells, while re-expression of Cdh19 partially rescues retarded migration of Sox10-null neural crest cells (Huang et al. 2022). Binding of SOX10 to the CDH19 gene promoter was also demonstrated in mouse melanocytes, but Cdh19 was not found to be differentially expressed in melanocytes upon Sox10 gene knockout (Fufa et al. 2015).
Where:
  SOX10:CDH19 gene = complex of SOX10, CDH19 gene
References, PMID: 34425092, 26206884
Leads to: step 4

Step 4. CDH19 gene expression is stimulated by SOX10
Reaction: CDH19 gene [nucleoplasm] -> CDH19 [plasma membrane]
Activated by: SOX10:CDH19 gene [nucleoplasm] (active unit: SOX10)
Based on studies in mouse, the transcription factor SOX10, essential for migration of neural crest cells during formation of the enteric nervous system, directly stimulates CDH19 gene transcription. Cdh19 knockdown results in retarded sacral migration of neural crest cells, while re-expression of Cdh19 partially rescues retarded migration of Sox10-null neural crest cells (Huang et al. 2022). While binding of SOX10 to the CDH19 gene promoter was also demonstrated in mouse melanocytes, Cdh19 was not found to be differentially expressed in melanocytes upon Sox10 gene knockout (Fufa et al. 2015).
Leads to: step 5

Step 5. CDH19 associates with catenins
Reaction: CDH19 + CTNND1 + CTNNB1/JUP + CTNNA1 -> CDH19:CTNDD1:CTNNB1/JUP:CTNNA1
Takes place in: plasma membrane
Based on mouse studies, CDH19 associates at the plasma membrane with alpha-catenin (CTNNA1), beta-catenin (CTNNB1), gamma-catenin (JUP) and delta-catenin (CTNND1) (Huang et al. 2022). This is in accordance with what was previously shown for another type II classical cadherin, cadherin-11 (CDH11) (Kiener et al. 2006; Ortiz et al. 2015; Lee et al. 2018). Additional studies are needed to elucidate the order and other details of catenin binding to CDH19.
Where:
  CTNNB1/JUP = any of CTNNB1, JUP
  CDH19:CTNDD1:CTNNB1/JUP:CTNNA1 = complex of CDH19, CTNND1, CTNNB1/JUP, CTNNA1
References, PMID: 16525026, 25466890, 29110486, 34425092

Members (7): CDH19, CTNNA1, CTNNB1, CTNND1, JUP, SOX10, ZC3H12A

Name of the pathway: Regulation of CDH19 Expression and Function
Reactome R-HSA-9764302

Part of: Regulation of Expression and Function of Type II Classical Cadherins

Cadherin-19 (CDH19, also known as CDH7L2) is a classical type II cadherin. The human CDH19 gene is a part of the cadherin gene cluster at the chromosomal bands 18q22-q23, together with CDH7 and CDH20 (Kools et al. 2000). At the plasma membrane, CDH19 associates with alpha-catenin (CTNNA1), beta-catenin (CTNNB1), gamma-catenin (JUP) and delta catenin (CTNND1) (Huang et al. 2022), like other classical type I and type II cadherins. CDH19 possesses five extracellular cadherin domains and, like other classical cadherins, is thought to play a role in the establishment of homotypic cell-cell adhesions during formation of adherens junctions.
In rat, the expression of Cdh19 overlaps with the expression of the neural crest cell marker Sox10 (Takahashi and Osumi 2005). In mouse, it was shown that Sox10 transcription factor, essential for migration of neural crest cells during formation of the enteric nervous system, binds to the Cdh19 gene promoter and stimulates Cdh19 transcription. Cdh19 knockdown results in retarded sacral migration of neural crest cells, while re-expression of Cdh19 partially rescues retarded migration of Sox10-null neural crest cells (Huang et al. 2022). CDH19 is a specific marker of Schwann cell precursors (Takahashi and Osumi 2005, Iribar et al. 2016, Stratton et al. 2017, George et al. 2018, Woods et al. 2021).
During angiogenesis, in response to monocyte chemotactic protein 1 (MCP-1, also known as CCL2 or C-C motif chemokine 2), CDH19 transcription is directly stimulated by ZC3H12A (MCPIP, for MCP-1 induced protein) (Niu et al. 2008, Niu et al. 2013). CDH19 was found to be a target of microRNA miR-197-5p. The circular RNA hsa_circ_006220 was shown to sponge miR-197-5p and lead to upregulation of CDH19 mRNA and protein levels (Shi et al. 2021). Circular RNAs that possess multiple microRNA binding sites act as sponges that, by binding to microRNAs, prevent these microRNAs from associating with their target mRNAs.
Both upregulation and downregulation of CDH19 have been reported in cancer and it has been proposed to play both oncogenic and tumor-suppressive roles, depending on the cancer type. CDH19 mRNA is upregulated in clear-cell sarcoma and correlates with a hypomethylated profile (Dermawan et al. 2022). In glioblastoma, CDH19 is upregulated in cancer stem-like cells (Zorniak et al. 2015). In colorectal tumors, CDH19 is upregulated compared to normal tissue (Bujko et al. 2015). In triple negative breast cancer, CDH19 was proposed to play a tumor suppressor role (Shi et al. 2021). A homozygous deletion of the CDH19 gene was reported in a portion of chondrosarcoma tumor samples (Niini et al. 2012).
References, PMID: 29520852, 34532373, 23146407, 18364357, 34425092, 35347249, 27303947, 26137091, 15580626, 10995570, 33382200, 25361488, 24008336, 28512649